# Neophaseic Acid Biosynthesis (SMP0012031, PW012892)

Organism: Arabidopsis thaliana
Category: Metabolite Pathway / Metabolic

## Summary
Neophaseic acid biosynthesis is a pathway that begins in the chloroplast and ends in the cytosol by which violaxanthin becomes neophaseate, synthesizing abscisic acid in the process. Neophaseate is an abscisic acid derivative whose synthesis provides a mechanism for controlling abscisic acid concentration. First, neoxanthin synthase catalyzes the opening of the violaxanthin epoxide ring to form neoxanthin. Second, a yet unidentified neoxanthin isomerase is theorized to isomerize neoxanthin to 9'-cis-neoxanthin. Third, 9-cis-epoxycarotenoid dioxygenase (NCED) uses oxygen to cleave 9'-cis-neoxanthin to form xanthoxin and C25-allenic-apo-aldehyde. This enzyme requires Fe2+ as a cofactor. Next, a xanthoxin transporter is theorized to export xanthoxin from the chloroplast into the cytosol to continue abscisic acid biosynthesis, but it has yet to be discovered. Fourth, xanthoxin dehydrogenase, located in the cytosol, catalyzes the conversion of xanthoxin and NAD to abscisic aldehyde, NADH, and a proton with the help of a molybdenum cofactor (MoCo). Fifth, abscisic-aldehyde oxidase converts abscisic aldehyde, water, and oxygen into hydrogen peroxide, hydrogen ion, and abscisic acid. Sixth, abscisic acid 8'-hydroxylase / abscisic acid 9'-hydroxylase uses NADPH, oxygen, and a proton to convert abscisic acid into 9'-hydroxyabscisate and water. Seventh, 9'-hydroxyabscisate spontaneously becomes neophaseate.

## Proteins
abscisic acid 8'-hydroxylase / abscisic acid 9'-hydroxylase 1 (CYP707A1, Q949P1); xanthoxin transporter (?, Z0Z000); NCED (NCED9, Q9M9F5); neoxanthin isomerase (?, Z0Z000); xanthoxin dehydrogenase (ABA2, Q9C826); neoxanthin synthase (NSY, Q9LWA6); Abscisic-aldehyde oxidase (AAO3, Q7G9P4)

## Metabolites
(S)-Abscisic acid; 9'-cis-neoxanthin; 9'-hydroxyabscisate; C25-allenic-apo-aldehyde; Hydrogen Ion; Hydrogen peroxide; NAD; NADH; NADP; NADPH; Neoxanthin; Oxygen; Violaxanthin; Water; abscisic aldehyde; neophaseate; xanthoxin

## Reactions
1. Violaxanthin => Neoxanthin; catalysed by neoxanthin synthase (NSY); EC 5.3.99.9; in Chloroplast
2. Neoxanthin => 9'-cis-neoxanthin; catalysed by neoxanthin isomerase (?); EC 5.2.1.-; in Chloroplast
3. Oxygen + 9'-cis-neoxanthin => xanthoxin + C25-allenic-apo-aldehyde; catalysed by NCED (NCED9); EC 1.13.11.51; in Chloroplast
4. Transport: xanthoxin [Chloroplast] => xanthoxin [Cytosol]; transporter: xanthoxin transporter (?)
5. NAD + xanthoxin => Hydrogen Ion + abscisic aldehyde + NADH; catalysed by xanthoxin dehydrogenase (ABA2); EC 1.1.1.288; in Cytosol
6. Oxygen + abscisic aldehyde + Water => (S)-Abscisic acid + Hydrogen Ion + Hydrogen peroxide; catalysed by Abscisic-aldehyde oxidase (AAO3); EC 1.2.3.14; in Cytosol
7. Oxygen + Hydrogen Ion + NADPH + (S)-Abscisic acid => 9'-hydroxyabscisate + NADP + Water; catalysed by abscisic acid 8'-hydroxylase / abscisic acid 9'-hydroxylase 1 (CYP707A1); EC 1.14.13.-; in Membrane
8. 9'-hydroxyabscisate => neophaseate; spontaneous

## Linked pathways
zeaxanthin, antheraxanthin and violaxanthin interconversion via Violaxanthin

## References
PMID 15862093, PMID 24273463, PMID 14671016, PMID 11029576, PMID 10995464, PMID 22660326, PMID 16412079, PMID 11130712, PMID 27862469, PMID 12172025, PMID 15064376, PMID 11050171, PMID 15574845, PMID 16543410, PMID 15064374